Organism: Homo sapiens
Source: CellPhoneDB, functional category of intercellular communication
Parent category: receptor

Members (1):
PDGFRA

Category: growth factor receptor